Relations of Homo sapiens MYC in Comparative Toxicogenomics Database, through Pathway Commons
Gene-to-gene relations here were derived automatically, often by joining two papers through a shared chemical. They need not mean that one gene acts on the other.

MYC catalyses a step that precedes the step catalysed by GSTA1 [PMID 8886613, 9084911, 12226097, 15946636]; GSTA2 [PMID 9084911, 9877184, 12226097, 15946636]; GSTA4 [PMID 12226097, 14727915]; GSTM1 [PMID 6095330, 7826396, 8886613, 9084911, 9545290, 10973735 and 1 more]; GSTM2 [PMID 8924604, 10858281, 12226097]; GSTM3 [PMID 9545290, 12226097]; GSTP1 [PMID 7826396, 8886613, 9877184, 12226097]; GSTT1 [PMID 12226097, 14727918]; GSTZ1 [PMID 1846734, 12226097]; IL1B [PMID 17628013, 20620131]; MPO [PMID 12226097].
MYC changes the state of ABCC1 [PMID 12226097, 15579473]; AKR1B1 [PMID 11306073, 12226097]; ALB [PMID 12226097, 23791970]; AS3MT [PMID 12226097, 22955273, 25349987]; ATF4 [PMID 12226097, 24515801]; ATP5PF [PMID 15949477, 17628013, 20620131]; BCL2 [PMID 17136320, 17628013, 20620131]; BID [PMID 12226097, 16219905, 17628013, 19464277, 20620131, 23660334]; BIN1 [PMID 21447800]; BRD4 [PMID 25537515]; CASP3 [PMID 12140745, 12226097, 17628013, 18594523, 19464277, 20620131 and 3 more]; CASP7 [PMID 12226097, 24515801]; CASP8 [PMID 12226097, 20620131, 24515801]; CASP9 [PMID 20620131, 21324178]; CCL2 [PMID 10919993, 12226097]; CCL5 [PMID 10919993, 12226097]; CDKN2D [PMID 19318552]; CXCL8 [PMID 10919993, 12226097, 20457211]; CYP3A4 [PMID 12226097, 18206979]; EIF2AK3 [PMID 30266318]; EIF2S1 [PMID 30266318]; GAPDH [PMID 12226097, 21827172]; GSTA1 [PMID 12147362, 12226097]; GSTA3 [PMID 12226097, 15454730, 15595823]; GSTM1 [PMID 12226097, 22085405].
MYC changes the state of GSTZ1 [PMID 9396740, 11327815, 12226097, 12852784, 15173170]; HRAS [PMID 9345283, 12226097]; IFNG [PMID 12226097, 17079650, 18214930]; IL10 [PMID 12226097, 18214930]; IL13 [PMID 12226097, 17079650, 18214930]; IL2 [PMID 17628013, 20620131, 22429591]; IL4 [PMID 12226097, 18214930]; IL6 [PMID 12226097, 17079650]; MMP2 [PMID 11929863, 12226097, 15147517, 17561096, 17628013, 20620131]; MMP9 [PMID 12226097, 15147517, 17015178]; NFKB1 [PMID 12226097, 17640567]; PARP1 [PMID 12226097, 14660655, 16112521, 17628013, 20620131, 24036456 and 3 more]; PRNP [PMID 17628013, 19697239, 20620131]; PTK2 [PMID 12140745, 12226097, 14660655, 16124896, 17628013, 17640567 and 9 more]; RELA [PMID 12226097, 17640567]; SIRT1 [PMID 12226097]; SOD1 [PMID 12226097, 31162603]; TNF [PMID 12226097, 17079650]; TP53 [PMID 12226097, 12807757, 17136320, 17628013, 20620131, 22886373]; ZBTB17 [PMID 21447800].
MYC controls consumption of chelidonine [PMID 12226097]; ethanol [PMID 12226097, 17628013, 20620131].
MYC controls expression of ABCB1 [PMID 25461681]; ABCC1; ABCC2; ABCC4 [PMID 25461681]; ABCG2; AR; ATF3 [PMID 37268198]; ATF4 [PMID 30266318]; ATM [PMID 25933419]; BAX [PMID 11103792, 15034932]; BCL2 [PMID 12695333, 16352593, 17082179, 23403638]; BCL2L11 [PMID 24444383]; BIN1; BRCA1 [PMID 25933419]; BRCA2 [PMID 25933419]; CCND1 [PMID 25933419]; CCNE1 [PMID 25933419]; CDKN1A [PMID 7664346, 8242752, 8343963, 8988173, 10435630, 10920185 and 28 more]; DDIT3 [PMID 15021909, 18483244, 30266318]; GLS [PMID 27514991]; H2AX [PMID 25933419]; HSPA5 [PMID 18641367]; MIR27B [PMID 30858031]; MIR92A2 [PMID 33865896]; PMAIP1 [PMID 18042711, 18641367].
MYC controls expression of SLC16A1; SLC22A1; TERT [PMID 10022128, 10637317, 12151407, 16287840, 16785237, 17967894 and 2 more]; TP53 [PMID 8494784, 15034932, 24444383]; TXN [PMID 16099847].
MYC controls production of glutathione [PMID 12226097]; reactive oxygen species [PMID 17628013, 20620131].
MYC has its expression controlled by AGRN [PMID 36620879]; AHR [PMID 35687267]; AKT1 [PMID 9108028, 23403638]; AOC4P; AR [PMID 24759320]; AREG [PMID 31059536]; BCL2 [PMID 11775218]; BRCA1 [PMID 18997820]; CAB39L [PMID 29059232]; CCAT1 [PMID 26752646]; CREBBP [PMID 1630819, 3045126, 3677090, 9671459, 9727977, 12150994 and 18 more]; CTNNB1 [PMID 1630819, 3045126, 3677090, 9671459, 9727977, 12150994 and 23 more]; EGF [PMID 24758408]; EGFR [PMID 26455392]; EIF2AK2 [PMID 29486283]; EIF2S1 [PMID 29486283]; EIF4E [PMID 30836163]; EPAS1 [PMID 24236059]; EPHB2; ESR1 [PMID 1630819, 3045126, 3677090, 9671459, 9727977, 12150994 and 22 more]; ESR2 [PMID 18310284, 20404318, 25242450, 26970359]; EZH2 [PMID 23538750]; F2; FBXW7 [PMID 24457827]; FOXQ1 [PMID 27129776].
MYC has its expression controlled by GH1 [PMID 23851143]; GLI1 [PMID 25386960]; GPER1 [PMID 22453024]; GSK3B [PMID 28720477]; HDAC6 [PMID 34910997]; HSPA9 [PMID 33880675]; IGF1R [PMID 23094148]; IL4 [PMID 8822937]; IL6; JUN [PMID 7477410, 11389443, 11847100, 14523011, 16076903, 18347071 and 1 more]; KRAS [PMID 24045185]; MALAT1 [PMID 24244343]; MIR34A [PMID 30243731]; MIR494 [PMID 31504995]; MSI1 [PMID 29486283]; NAT10 [PMID 35877022]; NCOA1 [PMID 21080969]; NOG [PMID 27188386]; NOTCH1 [PMID 1630819, 3045126, 3677090, 9671459, 9727977, 12150994 and 22 more]; NRG1 [PMID 26502914]; PKM [PMID 22245592]; SIRT1 [PMID 22245592]; SMARCA2 [PMID 2524830, 12757710, 19609353]; SMARCA4 [PMID 19571879, 19609353]; STAT3 [PMID 1630819, 3045126, 3677090, 7898939, 9671459, 9727977 and 39 more].
MYC has its expression controlled by STK11 [PMID 19369417, 24045185]; SUMO1 [PMID 29242151]; TERT [PMID 19571879, 30851366]; TNF; TP53 [PMID 14555708, 16557594]; TRIM26; TRIM33; WNT1 [PMID 30171970]; YAP1 [PMID 26668268].
MYC has its state changed by ABCC1 [PMID 12018890, 15761015, 19408305, 23052202]; ABCG2 [PMID 24015267, 37660740]; ADIPOQ [PMID 17157789, 19081562, 19698761, 23071688]; AKR1C3 [PMID 17157789, 19010312, 19698761, 20036328, 23071688, 24759320]; AQP9 [PMID 15336539, 15761015, 16968895, 19100828, 19408305, 23563754 and 1 more]; BMP15 [PMID 17157789, 19698761, 22366471, 23071688]; BMP2 [PMID 17157789, 19698761, 23071688, 23313114]; CGA [PMID 17157789, 19501113, 19698761, 20378682, 22451503, 23071688]; CGB3 [PMID 8263139, 17157789, 18191855, 19368227, 19698761, 20130263 and 5 more]; CGB5 [PMID 8263139, 17157789, 18191855, 19368227, 19698761, 20130263 and 5 more]; CGB8 [PMID 8263139, 17157789, 18191855, 19368227, 19698761, 20130263 and 5 more]; COMT [PMID 15288375, 17157789, 19698761, 23071688]; CSF3 [PMID 15761015, 19408305, 22940758]; CYP19A1 [PMID 9435150, 16024248, 16030167, 16054388, 16569475, 17157789 and 6 more]; CYP1A1 [PMID 17157789, 19698761, 23071688, 31374317]; CYP2C19 [PMID 9714305, 17157789, 19698761, 23071688]; EPAS1 [PMID 20046830]; ESR1 [PMID 16061840, 17157789, 19698761, 23071688, 24015267, 31689473]; ESRRA [PMID 17157789, 19698761, 20351196, 23071688]; FBXW7 [PMID 15103331, 15150404, 17558397, 20046830, 23112173]; FGF8 [PMID 17157789, 19698761, 23071688]; FGF9 [PMID 17157789, 19698761, 22798350, 23071688]; FSHB [PMID 8263139, 17028438, 17157789, 18535249, 19081562, 19501113 and 15 more]; GCLC [PMID 18556457, 20219890, 24015267]; GDF9 [PMID 17157789, 19698761, 22366471, 23071688].
MYC has its state changed by GSK3B [PMID 1651323, 8386367, 10551811, 10706881, 10713166, 10866684 and 119 more]; HIF1A [PMID 20046830]; HRAS [PMID 14971653, 27323401]; HSD17B1 [PMID 16054388, 17157789, 18855374, 19698761, 23071688]; HSD17B12 [PMID 16166196, 17157789, 17280614, 17641292, 19698761, 23071688]; HSD17B2 [PMID 16054388, 17157789, 19698761, 23071688]; HSD17B4 [PMID 16054388, 17157789, 19698761, 23071688]; HSD17B7 [PMID 16054388, 17157789, 19698761, 23071688]; IGF1 [PMID 17157789, 17656051, 19081562, 19698761, 21239528, 21315524 and 4 more]; IGF2 [PMID 17157789, 19698761, 23071688, 24055520]; LHB [PMID 8263139, 17157789, 19394185, 19698761, 23071688, 23433069 and 1 more]; MT1A [PMID 22995156, 24015267]; MT2A [PMID 20303360, 21328412, 24015267]; NAMPT [PMID 17157789, 19698761, 23071688, 23315983]; NRG1 [PMID 26502914]; PRL [PMID 2943108, 12650681, 17157789, 19698761, 23071688, 24759320]; SLC11A2 [PMID 12388109, 22562489, 24015267, 28904291]; SLC2A1 [PMID 15761015, 17064664, 19408305]; SLC31A1 [PMID 17628013, 25594011]; SLC39A14 [PMID 24015267, 28904291]; SLC39A8 [PMID 18556457, 20219890, 22345571, 24015267, 26102734, 34822840]; SLC47A1 [PMID 24015267, 27871888]; SLC47A2 [PMID 24015267, 27871888]; SP1 [PMID 18556457, 20219890]; SULT1E1 [PMID 17157789, 19698761, 23071688].
MYC has its state changed by TGFB1 [PMID 17157789, 18635743, 19698761, 23071688]; TNF [PMID 16030167, 17157789, 19698761, 22345571, 23071688, 24015267]; TRPM7 [PMID 24015267, 32080757]; TRPV5 [PMID 23968883, 24015267]; TRPV6 [PMID 21146870, 23968883, 24015267]; USP28 [PMID 16901786, 17873522, 20046830]; VDR [PMID 23112173].
MYC is affected by (-)-anisomycin [PMID 24247028]; (-)-epigallocatechin 3-gallate [PMID 12663506]; (-)-gambogic acid [PMID 19433130]; (20S)-ginsenoside Rg3 [PMID 31916386]; (S)-naringenin [PMID 22692793]; 1'-acetoxychavicol acetate [PMID 15905586]; 1,3-benzothiazole-2-thiol [PMID 24211530]; 1,8-cineole [PMID 36331666]; 1-chloro-2,4-dinitrobenzene [PMID 17374397]; 10058-F4 [PMID 19408305, 22403396, 24793789, 25716159, 26036281, 26474287]; 14-Deoxy-11,12-didehydroandrographolide [PMID 22101062]; 17alpha-ethynylestradiol [PMID 14976129, 17351261, 17942748, 18936297, 20170705, 26865667]; 17beta-estradiol [PMID 2118345, 8390853, 11896290, 15072547, 15319301, 15528270 and 37 more]; 17beta-hydroxy-5alpha-androstan-3-one [PMID 20945400, 24759320, 28757136]; 2,2',4,4',5,5'-hexachlorobiphenyl [PMID 27589886]; 2,3,7,8-tetrachlorodibenzodioxine [PMID 15800033, 16051281, 16327978, 16611356, 16891777, 19933214 and 14 more]; 2-(2-amino-3-methoxyphenyl)chromen-4-one [PMID 17513607, 17828804, 19135467]; 2-Hydroxy-6-(8,11,14-pentadecatrienyl)benzoic acid [PMID 18349320]; 2-acetamidofluorene; 2-hydroxy-17beta-estradiol [PMID 23685341]; 2-palmitoylglycerol [PMID 37199045]; 27-Hydroxycholesterol [PMID 33880675]; 3,3'-diindolylmethane [PMID 22290291]; 3-aminobenzamide [PMID 15670817]; 4,4'-sulfonyldiphenol [PMID 30951980, 33605785, 34831106].
MYC is affected by 4-(N-nitrosomethylamino)-1-(3-pyridyl)butan-1-one [PMID 17459420]; 4-(ethoxymethylene)-2-phenyloxazol-5-one [PMID 17374397]; 4-Hydroxy-N-desmethyltamoxifen [PMID 19244106]; 4-hydroxy-17beta-estradiol [PMID 23685341, 31364906]; 4-hydroxynon-2-enal [PMID 12419474, 23845594]; 4-hydroxyphenyl retinamide [PMID 7811993, 16230421, 20022965]; 5-aza-2'-deoxycytidine [PMID 17185465, 17283156, 17417771, 18045574, 18636160, 19363521 and 3 more]; 5-azacytidine [PMID 18045574]; 5-fluorouracil [PMID 15585135, 16557594, 16709241, 16803524, 23941782, 26272751 and 1 more]; 5-nitroso-8-quinolinol [PMID 16497787]; 7,12-dimethyltetraphene [PMID 24792773, 29663660]; 7beta-aminocephalosporanic acid [PMID 24211530]; 8-Br-cAMP [PMID 22079614]; 8-bromo-3',5'-cyclic GMP [PMID 17828804]; AH23848 [PMID 19407222]; ARV-825 [PMID 26051217]; ATP [PMID 24300283]; Aeroplysinin 1 [PMID 27120392]; Antrocin [PMID 36565974]; Arsenic Trioxide [PMID 11714746, 11775218, 12903497, 12903512, 15283693, 15761015 and 26 more]; BKM120 [PMID 30316766, 31539632]; Bisphenol B [PMID 32387340]; Butylbenzyl phthalate [PMID 30243731]; Butylparaben [PMID 26502914]; CGP 52608 [PMID 28238834].
MYC is affected by CHIR 99021 [PMID 25897075]; Chalcone analog [PMID 20620131]; Cinobufagin [PMID 21215801, 35447139]; Copper [PMID 20971185, 30911355]; DDE [PMID 25386960, 27589886]; DDT [PMID 23684557, 24968063]; Dasatinib [PMID 23825585]; Delta(9)-tetrahydrocannabinol [PMID 18454173, 32103029]; Destruxin B [PMID 22465936, 24434019]; Dictamnine [PMID 34861243]; Dimaprit [PMID 9187264]; EPZ015666 [PMID 31694585]; Evodiamine [PMID 15710601]; FR900359 [PMID 37730182]; FREE Fe [PMID 12393473]; GW 4064 [PMID 31437187]; Glucose [PMID 2558650, 33992720]; Glyphosate [PMID 31295307]; Honokiol [PMID 27259399]; Indeno[1,2,3-cd]pyrene; Iron [PMID 12393473]; KT 5823 [PMID 17828804]; LY294002 [PMID 12556562, 14762343, 15213310, 16211241, 21055460, 22040890 and 1 more]; Lactic Acid [PMID 30851411]; ML-7 [PMID 18710790].
MYC is affected by Mercury [PMID 16823088]; N,N,N',N'-tetrakis(2-pyridylmethyl)ethylenediamine [PMID 19013360, 33645215]; N,N-dimethylaniline [PMID 21291235]; N-[2-(4-bromocinnamylamino)ethyl]isoquinoline-5-sulfonamide [PMID 10998351]; N-acetyl-L-cysteine [PMID 12168106, 16497787, 21055460, 21600978, 24355586, 29944906]; N-benzyloxycarbonyl-L-leucyl-L-leucyl-L-leucinal [PMID 20046830, 20945414, 21472727, 23593480, 24793789, 25897075 and 1 more]; N-methyl-4-phenylpyridinium [PMID 14649730, 16026605, 25234470]; NS-398 [PMID 29242151]; Nicotine [PMID 17459420, 30836163]; Nodularin [PMID 27061667]; PP2 [PMID 17186241]; PhIP [PMID 15319301]; Polystyrenes [PMID 26585375]; Resveratrol [PMID 12663506, 16162502, 16209266, 17088997, 17521618, 18347188 and 21 more]; Rosiglitazone [PMID 19462893]; S-(1,2-dichlorovinyl)-L-cysteine [PMID 35811015]; SB 203580 [PMID 10998351]; SU6656 [PMID 15528270]; Salinomycin [PMID 22215106, 35914560]; Securinine [PMID 32662633]; Selegiline [PMID 16099847]; Selenium [PMID 11925459, 17948765]; Sulfates [PMID 25395096]; Tanshinone I [PMID 16009009, 18344322, 21699893, 32886829]; Tetrachlorobisphenol A [PMID 33582643, 36190352].
MYC is affected by Thioctic Acid [PMID 21600978]; Thiorphan [PMID 3481337, 3519939, 16085334, 16405511]; Triptolide [PMID 12533674]; Tylophorine [PMID 19284764]; U0126 [PMID 10998351, 16211241, 19135467, 20204298]; Vincristine [PMID 16001973]; Y-27632 [PMID 17322126]; Zinc deficiency [PMID 21600978]; acetylleucyl-leucyl-norleucinal [PMID 29974605]; acetylsalicylic acid [PMID 11906190, 12800193, 16878161, 20457246, 21617849, 21721879]; acid [PMID 18512153]; aconitine [PMID 32234357]; acrolein [PMID 24211530, 32699268]; acrylamide [PMID 32763439]; actinomycin D [PMID 11353138, 16001973, 21527772]; adenosine [PMID 9808420, 34070360]; afimoxifene [PMID 15072547, 15528270, 16093440, 21233418, 27514991]; aflatoxin B1 [PMID 15890375, 20106945, 25378103, 27153756]; alcohol [PMID 24300283]; all-trans-retinoic acid [PMID 1917145, 12875902, 15498508, 15770638, 16054129, 16140955 and 13 more]; all-trans-retinol [PMID 17219422]; alpha-naphthoflavone [PMID 31364906]; alpha-pinene [PMID 32699268]; alvespimycin [PMID 19440035]; amifostine [PMID 14555708].
MYC is affected by ammonium hexachloroplatinate [PMID 24211530]; amsacrine [PMID 11585056]; andrographolide [PMID 35917943]; anthra[1,9-cd]pyrazol-6(2H)-one [PMID 15034932, 22696236]; antimycin A [PMID 33512557]; aprepitant [PMID 30145367]; aristolochic acid A [PMID 33212167]; arsenic acid [PMID 29355690]; arsenic trichloride [PMID 22696236]; arsenite(3-) [PMID 9848127, 22040890, 24457827, 31646340]; artenimol [PMID 26036281]; aspartame [PMID 33992720]; atorvastatin [PMID 29630879]; atrazine [PMID 22378314]; azaspiracid [PMID 28939011]; bathocuproine disulfonic acid [PMID 15477007]; benzamide [PMID 17157789]; benzo[a]pyrene [PMID 15969944, 17651958, 18656336, 19408242, 19770486, 20064080 and 4 more]; benzo[a]pyrene diol epoxide I [PMID 19150397, 19801633]; benzoates [PMID 29472718]; benzoic acid [PMID 26088127]; betulin [PMID 33181113]; betulinic acid [PMID 33181113]; bicalutamide [PMID 15638997, 24759320, 28500234]; birabresib [PMID 26051217, 27388964, 30647404, 33806232].
MYC is affected by bis(2-ethylhexyl) phthalate [PMID 16455614, 30944277]; bisphenol A [PMID 12732195, 16474171, 20170705, 21826169, 22692793, 23019147 and 15 more]; bisphenol F [PMID 30195206, 30951980, 34831106]; bleomycin A5 [PMID 21040473]; bortezomib [PMID 12902978, 18445700, 19261616, 19417023, 19457607, 20022965]; bucladesine [PMID 7798212, 9187264]; bufalin [PMID 7658701]; busulfan [PMID 20933509]; butyric acid [PMID 9007151, 12800193]; cadmium atom [PMID 1696944, 11738272, 11781163, 14499349, 20049202, 22884995 and 2 more]; cadmium dichloride [PMID 1626475, 7564105, 11353138, 11769627, 11858940, 15501611 and 15 more]; cadmium sulfate [PMID 21783983]; caffeine [PMID 35688186]; calcitriol [PMID 3093070, 8243807, 12414619, 12875902, 16051482, 21592394 and 1 more]; camptothecin [PMID 30266318, 30851366]; candoxatrilat [PMID 16085334, 18084312]; cannabidiol [PMID 30096889]; capsaicin [PMID 9461043, 19502594]; carbamazepine [PMID 24752500, 25979313]; carbofuran [PMID 22445671]; carboxy-PTIO [PMID 35985571]; catechol [PMID 12749906]; celastrol [PMID 26474287, 31715269]; celecoxib [PMID 17285134, 19682443]; chelator [PMID 30911355].
MYC is affected by chelerythrine [PMID 31151226]; chlorambucil [PMID 8822937]; chloropicrin [PMID 24211530, 26352163, 28476498]; chlorpromazine [PMID 30703373]; chlorpyrifos [PMID 33930485]; chromium(6+) [PMID 19616015, 27323401, 32525551]; chromones [PMID 16789737]; ciglitazone [PMID 21080969]; cilostazol [PMID 35920412]; cinnamaldehyde [PMID 21729535, 24211530]; cisplatin [PMID 11099651, 16797627, 16803524, 17628013, 20705681, 23300844 and 4 more]; clofarabine [PMID 20933509]; clofibrate [PMID 12604186, 12699904, 21080969]; clotrimazole [PMID 10223459]; cobalt dichloride [PMID 17553155, 19320972, 22245592]; copper(I) chloride [PMID 16789737]; copper(II) oxide [PMID 22077320]; cordycepin [PMID 34070360, 35186504]; coumarin [PMID 35688186]; coumestrol [PMID 18310284]; crocidolite asbestos [PMID 7667311, 10783328, 17322126, 18687144, 23634900]; crocin-1 [PMID 32886819]; curcumin [PMID 15713895, 15911101, 16023083, 16219905, 16243823, 17041101]; cycloheximide [PMID 31285264]; cyclosporin A [PMID 20106945, 21865292, 23958496, 25562108, 27989131, 33631201].
MYC is affected by daidzein [PMID 17266178]; deguelin [PMID 17015749, 21472727, 33512557]; deoxynivalenol [PMID 24247028, 35307453]; desferrioxamine B [PMID 20046830, 22245592]; dexamethasone [PMID 2558650, 11426834, 12782123, 17522070, 23137833]; diallyl trisulfide [PMID 23754639, 27129776, 29626521]; diarylheptanoid [PMID 19654927]; dibenziodolium [PMID 31151226]; dibenzoylmethane [PMID 16051634]; diclofenac [PMID 19022234, 24752500]; dicrotophos [PMID 28302478]; diethylstilbestrol [PMID 15766595, 15890375]; dimethyl sulfoxide [PMID 7798212]; dimethylarsinic acid [PMID 23192986]; diosgenin [PMID 16331273]; dioxygen [PMID 20046830, 22245592, 23568779, 24236059, 27292261, 33181113]; disodium selenite [PMID 11198217]; dorsomorphin [PMID 27188386]; doxorubicin [PMID 11585056, 15911101, 16001973, 29803840, 32886829, 35186504]; endosulfan [PMID 26159488]; enzalutamide [PMID 24759320, 25970160, 30940724, 32184358]; epichlorohydrin [PMID 24211530]; erlotinib hydrochloride [PMID 34463000]; estrogen [PMID 1630819, 3045126, 3677090, 9671459, 9727977, 12150994 and 19 more]; ethyl methanesulfonate [PMID 23649840].
MYC is affected by etoposide [PMID 9454737, 21527772]; everolimus [PMID 25537515]; fenthion [PMID 21538558]; fluoxetine [PMID 18836303]; formaldehyde [PMID 20655997]; fructose [PMID 2558650]; fucoidan [PMID 16201850]; fulvestrant [PMID 15072547, 19654927, 20219890, 21980073, 24169358, 26502914 and 5 more]; gallic acid [PMID 22387266]; gamma-linolenic acid [PMID 15318936]; gefitinib [PMID 17513607]; genistein [PMID 16474171, 17266178, 21078540, 23019147, 26865667]; glycerol [PMID 2558650]; guanosine [PMID 9381980]; guggulsterone [PMID 15322087]; harmine [PMID 25751815]; heparin [PMID 11787776, 16475731]; hexachlorophene [PMID 16735606]; hexamethylene diisocyanate [PMID 24211530]; hexanal [PMID 12921975]; hydrogen peroxide [PMID 12419474, 15761015, 20044591]; hydroquinone [PMID 12749906, 22245671]; hydroxamic acid [PMID 26088127]; indometacin [PMID 10403534, 11260862, 11756231, 16184411]; ionomycin [PMID 15477007, 25613284].
MYC is affected by isoliquiritigenin; lapatinib [PMID 15665275]; leflunomide [PMID 28988120]; letrozole [PMID 20054642]; leukotriene B4 [PMID 23747687]; linalool [PMID 19922762]; lipopolysaccharide [PMID 16415329, 35811015, 35953652]; lithium chloride [PMID 19679347, 22493441, 24244343, 26272751, 27018151, 28901456 and 3 more]; masoprocol [PMID 15034932]; mebendazole [PMID 31207347, 32277947]; meloxicam [PMID 35920412]; memantine [PMID 29226720]; menadione [PMID 10231603, 20044591]; meso-tetrakis(N-methyl-4-pyridyl)porphine(4+); metformin [PMID 19022234, 29226720, 29309887]; methotrexate [PMID 17400583]; methoxyacetic acid [PMID 20049119]; methyl methanesulfonate [PMID 21527772, 23649840]; methylarsonic acid [PMID 23192986]; methylarsonous acid [PMID 19945496, 20024957]; methylmercury chloride [PMID 23179753, 28001369, 28526320, 34328791]; methylselenol [PMID 19625696]; mevalonic acid [PMID 17322126]; microcystin-LR [PMID 17654400, 20421190, 23891578, 24607848, 26506538, 28062358 and 1 more]; mifepristone [PMID 12605714, 17584828].
MYC is affected by mitoxantrone [PMID 8219202]; mono(2-ethylhexyl) phthalate [PMID 22321834, 30858031, 34910997]; myo-inositol hexakisphosphate [PMID 15868430]; myricetin [PMID 22245592]; nickel atom [PMID 12540486, 24768652, 25583101]; nickel dichloride [PMID 28552779]; nickel subsulfide [PMID 12760830]; nickel sulfate [PMID 16166746, 17374397, 19135467, 20046830, 23568779]; niclosamide [PMID 19160421, 20215516, 22576131, 25970160, 25988281, 28500234 and 1 more]; nifedipine [PMID 10695937]; nirogacestat [PMID 30940724]; nitrobenzoate [PMID 26036281]; nitroprusside [PMID 7798212]; o-anisidine [PMID 28089782]; obeticholic acid [PMID 27939613]; ochratoxin A [PMID 17316727, 30763683, 31154016]; okadaic acid [PMID 31115591]; oleanolic acid [PMID 31401087]; oligonucleotide; omapatrilat [PMID 18084312]; oridonin [PMID 31594861]; ouabain [PMID 9653513, 21215801]; oxaliplatin [PMID 15204521]; ozone [PMID 23033980, 32699268]; paclitaxel [PMID 15907983, 16211241, 20705681, 29309887].
MYC is affected by palbociclib [PMID 27099147]; panobinostat [PMID 18445700, 23681230, 24435446]; paracetamol [PMID 9444671, 11264010, 11752693, 11896290, 12540782, 12883083 and 13 more]; paraquat; perfluorononanoic acid [PMID 32588087]; perfluorooctane-1-sulfonic acid [PMID 24301089]; perfluorooctanoic acid [PMID 36326898]; perifosine [PMID 15781658]; pesticide [PMID 21538558]; pevonedistat [PMID 25897075]; phenethyl isothiocyanate [PMID 27579538]; phenobarbital [PMID 19084549, 19159669, 19162173, 19482888, 30141584]; phenol [PMID 17547211]; phenytoin [PMID 10695937]; phorbol 13-acetate 12-myristate [PMID 2558650, 8219202, 10370867, 10739673, 12749906, 15477007 and 3 more]; picene [PMID 32251684]; pinosylvin [PMID 23333577]; platycodin D [PMID 18093727]; poly(I:C) [PMID 29486283]; poly(ethylene imine) [PMID 25988281]; polychlorobiphenyl [PMID 16474171]; ponatinib [PMID 25053825]; potassium dichromate [PMID 18332044]; proanthocyanidin [PMID 37551626]; progesterone [PMID 8390853, 18045962, 19847363, 21795739, 22403396].
MYC is affected by promegestone [PMID 19609353]; propylparaben [PMID 26502914]; prostaglandin E2 [PMID 1315190, 8667251, 23747687]; pterostilbene [PMID 19549798]; puerarin [PMID 16055262]; pyrrolidine dithiocarbamate [PMID 15477007, 21161674, 25070243]; pyrvinium [PMID 21170416]; quartz [PMID 27917503]; quercetin [PMID 9381980, 15309432, 15670774, 16948901, 18455702, 21632981 and 3 more]; quinacrine [PMID 28720477]; quinolone [PMID 27592390]; quizartinib [PMID 25053825]; raloxifene hydrochloride [PMID 16497877, 20945400, 22453024, 26502914]; reactive oxygen species [PMID 15761015, 25800948]; reserpine [PMID 19607803]; ribavirin [PMID 29112301]; riboflavin [PMID 12654180]; rigosertib [PMID 19198627]; ritonavir [PMID 16174765]; ruxolitinib [PMID 30012499]; saponin [PMID 16113053]; selinexor [PMID 37899423]; sertraline [PMID 24865413]; sevoflurane [PMID 35953652]; silibinin [PMID 27746612].
MYC is affected by silicon dioxide [PMID 25895662, 27095093, 27917503, 28425640]; simvastatin [PMID 21059805]; sirolimus [PMID 20054642, 25307878]; sodium arsenite [PMID 8917704, 9219559, 10764629, 11241755, 11559025, 12115494 and 17 more]; sodium chromate [PMID 16283527]; sodium dichromate [PMID 12760830, 22155349]; sorafenib [PMID 17991738, 18512153, 20054642]; staurosporine [PMID 17628013]; styrene oxide [PMID 16705669]; succinic acid [PMID 31401087]; sulindac [PMID 12414619, 17292881, 18291362]; sunitinib [PMID 31533062]; tamibarotene [PMID 15498508]; tamoxifen [PMID 14699072, 16051634, 17157789, 17186241, 18997820, 20372086 and 2 more]; taurocholic acid [PMID 18512153]; tebufenpyrad [PMID 33512557]; temozolomide [PMID 31758290]; teniposide [PMID 11585056]; terbufos [PMID 21538558]; terbutylazine [PMID 22445671]; tert-butyl hydroperoxide [PMID 27509014]; testosterone [PMID 21592394]; thalidomide [PMID 15067094]; thapsigargin [PMID 20022965, 24247028]; theophylline [PMID 8416737, 8822937, 17522070].
MYC is affected by thifluzamide [PMID 33512557]; thiophenes [PMID 16140955]; thiram [PMID 24211530]; thymidine [PMID 9808420]; thymoquinone [PMID 32112862]; tiazofurine [PMID 9381980]; titanium dioxide [PMID 34973136]; trametinib [PMID 22733540]; trichostatin A [PMID 12414619, 15781658, 17185465, 18538736, 24935251, 26272509 and 2 more]; triphenyl phosphate [PMID 30589522, 35776891]; troglitazone [PMID 12649303, 16809887, 19631733, 21525782]; tubastatin A [PMID 34910997]; tunicamycin [PMID 22378314, 29453283]; urethane [PMID 16289808, 28818685]; uridine [PMID 9808420]; valproic acid [PMID 19101580, 23179753, 24935251, 25979313, 26072468, 26272509 and 4 more]; vemurafenib [PMID 26284497, 26668268]; venetoclax [PMID 30647404]; volatile organic compound [PMID 32699268]; vorinostat [PMID 10597302, 15781658, 16377638, 17417771, 19440035, 24930440 and 1 more]; wortmannin [PMID 12556562, 19801633, 21617849, 33582643, 36190352]; zearalenone [PMID 28965971, 36828454]; zerumbone [PMID 16007145, 36122806].
MYC is in a complex with AFF4; AR; BIN1 [PMID 8782822, 10412034, 14681455, 15992821]; BRD4; CDC25A; CDK9; CDKN2D; CTNNB1; DEK; ERG; ESR1; FOS; GCLC; GCLM; JUN; MIR26A1; MIR26A2; NME2; PRDX3; RORA; SIRT1; SP1; TCF4; TRIM33; VDR.